# Transport, mitochondrial: reactions of human microbiome metabolites

Source: MiMeDB, the Microbial Metabolites Database

## Reactions (main precursor => main product)
dUDP => dUDP; enzyme: solute carrier family 25 (mitochondrial thiamine pyrophosphate carrier), member 19; source VMH
dTDP => dTDP; enzyme: solute carrier family 25 (mitochondrial thiamine pyrophosphate carrier), member 19; source VMH